Reaction: di-trans,octa-cis-undecaprenyl diphosphate (MNXM1364683) + lipid A-core (MNXM1371858) = lipid A-core 1-diphosphate (MNXM1370946) + di-trans,octa-cis-undecaprenyl phosphate (MNXM1372532)
Not balanced or not checked.
Compounds:
- di-trans,octa-cis-undecaprenyl diphosphate (MNXM1364683; chebi:58405), C55H89O7P2, charge -3, SMILES CC(C)=CCC/C(C)=C/CC/C(C)=C/CC/C(C)=C\CC/C(C)=C\CC/C(C)=C\CC/C(C)=C\CC/C(C)=C\CC/C(C)=C\CC/C(C)=C\CC/C(C)=C\COP(=O)([O-])OP(=O)([O-])[O-]
- lipid A-core (MNXM1371858; seedM:cpd26545), C170H295N3O94P4, charge -10, SMILES CCCCCCCCCCCCCC(=O)O[C@H](CCCCCCCCCCC)CC(=O)O[C@@H]1[C@@H](NC(=O)C[C@@H](CCCCCCCCCCC)OC(=O)CCCCCCCCCCC)[C@H](OC[C@H]2O[C@H](OP(=O)([O-])[O-])[C@H](NC(=O)C[C@H](O)CCCCCCCCCCC)[C@@H](OC(=O)C[C@H](O)CCCCCCCCCCC)[C@@H]2O)O[C@H](CO[C@]2(C(=O)[O-])C[C@@H](O[C@]3(C(=O)[O-])C[C@@H](O)[C@@H](O)[C@@H]([C@H](O)CO)O3)[C@@H](O[C@H]3O[C@H]([C@@H](O)CO)[C@@H](OP(=O)([O-])[O-])[C@H](O[C@@H]4O[C@H]([C@H](O)CO[C@H]5O[C@H]([C@@H](O)CO)[C@@H](O)[C@H](O)[C@@H]5O)[C@@H](OP(=O)([O-])[O-])[C@H](O[C@H]5O[C@H](CO[C@H]6O[C@H](CO)[C@H](O)[C@H](O)[C@H]6O)[C@@H](O)[C@H](O[C@H]6O[C@H](CO)[C@@H](O)[C@H](O)[C@H]6O[C@H]6O[C@H](CO[C@H]7O[C@H]([C@@H](O)CO[C@H]8O[C@@H](CO)[C@H](O)[C@@H](O)[C@@H]8NC(C)=O)[C@@H](O)[C@H](O)[C@@H]7O)[C@@H](O)[C@H](O)[C@H]6O)[C@H]5O)[C@@H]4O)[C@@H]3O)[C@@H]([C@H](O)CO)O2)[C@H]1OP(=O)([O-])[O-]
- lipid A-core 1-diphosphate (MNXM1370946; seedM:cpd25994), C162H283N2O92P5, charge -10, SMILES CCCCCCCCCCCCCC(=O)O[C@H](CCCCCCCCCCC)CC(=O)O[C@@H]1[C@@H](NC(=O)C[C@@H](CCCCCCCCCCC)OC(=O)CCCCCCCCCCC)[C@H](OC[C@H]2O[C@H](OP(=O)([O-])OP(=O)([O-])O)[C@H](NC(=O)C[C@H](O)CCCCCCCCCCC)[C@@H](OC(=O)C[C@H](O)CCCCCCCCCCC)[C@@H]2O)O[C@H](CO[C@]2(C(=O)[O-])C[C@@H](O[C@]3(C(=O)[O-])C[C@@H](O)[C@@H](O)[C@@H]([C@H](O)CO)O3)[C@@H](O[C@H]3O[C@H]([C@@H](O)CO)[C@@H](OP(=O)([O-])[O-])[C@H](O[C@@H]4O[C@H]([C@H](O)CO[C@H]5O[C@H]([C@@H](O)CO)[C@@H](O)[C@H](O)[C@@H]5O)[C@@H](OP(=O)([O-])[O-])[C@H](O[C@H]5O[C@H](CO[C@H]6O[C@H](CO)[C@H](O)[C@H](O)[C@H]6O)[C@@H](O)[C@H](O[C@H]6O[C@H](CO)[C@@H](O)[C@H](O)[C@H]6O[C@H]6O[C@H](CO[C@H]7O[C@H]([C@@H](O)CO)[C@@H](O)[C@H](O)[C@@H]7O)[C@@H](O)[C@H](O)[C@H]6O)[C@H]5O)[C@@H]4O)[C@@H]3O)[C@@H]([C@H](O)CO)O2)[C@H]1OP(=O)([O-])[O-]
- di-trans,octa-cis-undecaprenyl phosphate (MNXM1372532; chebi:60392), C55H89O4P, charge -2, SMILES CC(C)=CCC/C(C)=C/CC/C(C)=C/CC/C(C)=C\CC/C(C)=C\CC/C(C)=C\CC/C(C)=C\CC/C(C)=C\CC/C(C)=C\CC/C(C)=C\CC/C(C)=C\COP(=O)([O-])[O-]

The same reaction in each source database:
- ModelSEED: Bactoprenyl diphosphate + lipid A-core = di-trans,poly-cis-Undecaprenyl phosphate + lipid A-core 1-diphosphate

Names: RXN0-5383.c

Source identifiers: ModelSEED rxn26315
MetaNetX MNXR197211
